Organism: Homo sapiens
Source: LRdb, cell type

Members (18):
- ACKR2, CCR1, CCR2, CCR3, CCR4, CCR5, CCR6, CCR7, CCR8, CCR9, CX3CR1, CXCR3, CXCR5, FGFR1, FGFR2, FGFR3, FGFR4, XCR1

Category: T lymphocyte